Lipopolysaccharide biosynthesis in Rickettsia typhi (strain ATCC VR-144 / Wilmington)

Class: Bacterial outer membrane biogenesis

Member: 2-dehydro-3-deoxyphosphooctonate aldolase, gene kdsA (RT0070), UniProt Q68XT6, EC 2.5.1.55
  D-arabinose 5-phosphate + phosphoenolpyruvate + H2O = 3-deoxy-alpha-D-manno-2-octulosonate-8-phosphate + phosphate [RHEA:14053]
  Location: Cytoplasm
  Evidence for the pathway: by sequence model
Member: 3-deoxy-manno-octulosonate cytidylyltransferase, gene kdsB (RT0368), UniProt Q68WZ5, EC 2.7.7.38
  3-deoxy-alpha-D-manno-oct-2-ulosonate + CTP = CMP-3-deoxy-beta-D-manno-octulosonate + diphosphate [RHEA:23448]
  Location: Cytoplasm
  Function: Activates KDO (a required 8-carbon sugar) for incorporation into bacterial lipopolysaccharide in Gram-negative bacteria.
  Evidence for the pathway: by sequence model
